Pathway figure: Schematic representation of pathways involved in glucose fermentation via glycolysis (upper grey box), galactose fermentation via the Leloir pathway (lower grey box), and biosynthesis of EPS in L
Paper: Functional Analysis of the Lactococcus lactis galU and galE Genes and Their Impact on Sugar Nucleotide and Exopolysaccharide Biosynthesis. Ingeborg C. Boels, et al. Appl Environ Microbiol. 2001 Jul;67(7):3033-3040. PMC92977, F1
Possible Homo sapiens genes, matched automatically to the figure's text: GALE, GALK1, GALM, GALT, VCAN

Caption: Schematic representation of pathways involved in glucose fermentation via glycolysis (upper grey box), galactose fermentation via the Leloir pathway (lower grey box), and biosynthesis of EPS in L. lactis. Cell membranes are indicated by vertical lines. The following enzymes are involved (encoding genes are indicated): phosphoglucomutase (pgm); UDP-glucose pyrophosphorylase (galU); UDP-galactose epimerase (galE); galactose-1-phosphate uridyltransferease (galT); galactokinase (galK); galactose mutarotase (galM); and dTDP-rhamnose biosynthetic enzyme system (rfb). Multiple-step reactions are lumped together and are indicated by dotted arrows. The multiple reactions involved in synthesis of sugar polymers are indicated by diamonds.
